Caption: Degradation of tagged proteins by the ubiquitin-proteasome system (UPS) and the amino acid sequence of ubiquitin (Ub). (A) In this selective proteolytic pathway, Ub is first activated by E1, subsequently transferred to the E2 enzyme, and finally covalently attached to the target substrate. Proteins with polyubiquitin chains are recognised by deubiquitinating enzymes (DUBS) that release Ub, and deubiquitinated proteins are further degraded into small peptides by the 26 proteasome. The 26S proteasome is composed of a 20S catalytic complex and two 19S regulatory complexes. (B) The seven lysine residues in the Ub molecule are coloured red, and their corresponding numbering in the amino acid sequence of Ub is indicated above the red letters. (For interpretation of the references to colour in this figure legend, the reader is referred to the web version of this article.)
Paper: Pleiotropic roles of the ubiquitin-proteasome system during viral propagation. Qi Tang, et al. Life Sci. 2018 Aug 15;207:350-354. PMC7094228, F1
Pathway figure: Degradation of tagged proteins by the ubiquitin-proteasome system (UPS) and the amino acid sequence of ubiquitin (Ub)
